# TPSG1
Organism: Homo sapiens
Protein name: Tryptase gamma

Receptors in cell-cell communication lists:
SIRPA (Tyrosine-protein phosphatase non-receptor type substrate 1): listed by Cellinker (via LIANA), NicheNet v2